Reaction: ADP + Hsp104 <-> ADP-Hsp104 (SABIO-RK)

Saccharomyces cerevisiae: enzyme, HSP104 (P31539). Source: Analysis of the AAA sensor-2 motif in the C-terminal ATPase domain of Hsp104 with a site-specific fluorescent probe of nucleotide binding (PMID 11867765).
  - ADP + Hsp104 => ADP-Hsp104